MNXR166204: flavonol 3-O-glucosyltransferase

Reaction: UDP + H(+) + a flavonol 3-O-beta-D-glucoside = UDP-alpha-D-glucose + a flavonol
Mass and charge balanced.
Compounds:
- UDP (MNXM1102128; chebi:58223), C9H11N2O12P2, charge -3, SMILES O=C1C=CN([C@@H]2O[C@H](COP(=O)([O-])OP(=O)([O-])[O-])[C@@H](O)[C@H]2O)C(=O)N1
- H(+) (MNXM1; mnx:PROTON), H, charge 1, SMILES [H+]
- a flavonol 3-O-beta-D-glucoside (MNXM728226; chebi:16816), C21H11O8*9, charge 0, SMILES [*]C1=C([*])C([*])=C(C2=C(O[C@@H]3O[C@H](CO)[C@@H](O)[C@H](O)[C@H]3O)C(=O)C3=C(O2)C([*])=C([*])C([*])=C3[*])C([*])=C1[*]
- UDP-alpha-D-glucose (MNXM1364019; chebi:58885), C15H22N2O17P2, charge -2, SMILES O=C1C=CN([C@@H]2O[C@H](COP(=O)([O-])OP(=O)([O-])O[C@H]3O[C@H](CO)[C@@H](O)[C@H](O)[C@H]3O)[C@@H](O)[C@H]2O)C(=O)N1
- a flavonol (MNXM737529; chebi:28802), C15HO3*9, charge 0, SMILES [*]C1=C([*])C([*])=C(C2=C(O)C(=O)C3=C(O2)C([*])=C([*])C([*])=C3[*])C([*])=C1[*]
EC numbers: 2.4.1.91 (flavonol 3-O-glucosyltransferase)

The same reaction in each source database:
- Rhea 22300: a flavonol + UDP-alpha-D-glucose = a flavonol 3-O-beta-D-glucoside + UDP + H(+)
- ModelSEED rxn19708 (flavonol 3-O-glucosyltransferase; FLAVONOL-3-O-GLUCOSYLTRANSFERASE-RXN.c; GTI; UDP-glucose:flavonol 3-O-D-glucosyltransferase; UDP-glucose:flavonol 3-O-glucosyltransferase; UDPG:flavonoid-3-O-glucosyltransferase; uridine diphosphoglucose-flavonol 3-O-glucosyltransferase): Flavonols + UDP-GLUCOSE = UDP + Flavonol-3-O-B-D-Glucosides
- ModelSEED rxn38101 (FLAVONOL-3-O-GLUCOSYLTRANSFERASE-RXN.e; GTI; UDP-glucose:flavonol 3-O-D-glucosyltransferase; UDP-glucose:flavonol 3-O-glucosyltransferase; UDPG:flavonoid-3-O-glucosyltransferase; flavonol 3-O-glucosyltransferase; uridine diphosphoglucose-flavonol 3-O-glucosyltransferase): Flavonols + UDP-GLUCOSE = UDP + Flavonol-3-O-B-D-Glucosides
- ModelSEED rxn44497: UDP-glucose + Flavonols = UDP + Flavonol-3-O-B-D-Glucosides
